L-methionine biosynthesis via de novo pathway in Mycolicibacterium smegmatis (strain ATCC 700084 / mc(2)155) (Mycobacterium smegmatis)

Class: Amino-acid biosynthesis

Sub-pathway: O-acetyl-L-homoserine from L-homoserine
Step 1 of 1: Homoserine O-acetyltransferase, gene metXA (MSMEG_1651), UniProt A0QSZ0, EC 2.3.1.31
  L-homoserine + acetyl-CoA = O-acetyl-L-homoserine + CoA [RHEA:13701]
  Location: Cytoplasm
  Evidence for the pathway: by sequence model
